MNXR164446: reaction in the MetaNetX namespace

Reaction: D-galactose + D-mannose + alpha-L-fucose + aldehydo-D-glucuronate + L-arabinofuranose = a type II plant arabinogalactan
Not balanced or not checked.
Compounds:
- D-galactose (MNXM1108176; chebi:4139), C6H12O6, charge 0, SMILES OC[C@H]1OC(O)[C@H](O)[C@@H](O)[C@H]1O
- D-mannose (MNXM1364107; chebi:4208), C6H12O6, charge 0, SMILES OC[C@H]1OC(O)[C@@H](O)[C@@H](O)[C@@H]1O
- alpha-L-fucose (MNXM1364298; chebi:42548), C6H12O5, charge 0, SMILES C[C@@H]1O[C@@H](O)[C@@H](O)[C@H](O)[C@@H]1O
- aldehydo-D-glucuronate (MNXM147428; chebi:142686), C6H9O7, charge -1, SMILES O=C[C@H](O)[C@@H](O)[C@H](O)[C@H](O)C(=O)[O-]
- L-arabinofuranose (MNXM730692; chebi:6178), C5H10O5, charge 0, SMILES OC[C@@H]1OC(O)[C@H](O)[C@H]1O
- a type II plant arabinogalactan (MNXM97701; metacycM:Plant-Arabinogalactans-II), C49H80O41*2, charge 0, SMILES [*]O[C@@H]1O[C@H](CO)[C@H](O)[C@H](O[C@@H]2O[C@H](CO[C@@H]3O[C@@H](CO)[C@H](O)[C@H]3O)[C@H](O)[C@H](O[C@@H]3O[C@H](CO)[C@H](O)[C@H](O[C@@H]4O[C@H](CO[C@@H]5O[C@@H](CO[C@@H]6O[C@@H](CO[C@@H]7O[C@@H](CO[C@@H]8O[C@@H](CO)[C@H](O)[C@H]8O)[C@H](O)[C@H]7O)[C@H](O)[C@H]6O)[C@H](O)[C@H]5O)[C@H](O)[C@H](O[*])[C@H]4O)[C@H]3O)[C@H]2O)[C@H]1O

The same reaction in each source database:
- MetaCyc RXN-19761: a type II plant arabinogalactan => D-galactopyranose + L-arabinofuranose + L-fucopyranose + D-glucuronate + D-mannopyranose
